Possible Homo sapiens genes, matched automatically to the figure's text: CD80, CGAS, CD86

Caption: T-MPs function. Upon UV irradiation, tumor cells release MPs containing tumor antigens and DNA fragments. T-MPs present DNA fragments from cancer cells for APC, stimulating the production of type I IFNs by the activation of the cGAS-STING pathway. Type I IFNs, in turn, make DCs mature by up-regulating CD80, CD86 and MHCII. DCs present tumor antigens to T cells, eliciting anti-tumor effects. Reprinted from [], copyright Taylor & Francis
Paper: cGAS-STING pathway in cancer biotherapy. Yang Wang, et al. Mol Cancer. 2020;19:136. PMC7472700, F3
Pathway figure: T-MPs function
